MNXR99972: Gal-Gal-Gal-Gal-Gal-Glc-Cer (homo sapiens) exchange

Reaction: Gal-Gal-Gal-Gal-Gal-Glc-Cer (homo sapiens) [side 1] = Gal-Gal-Gal-Gal-Gal-Glc-Cer (homo sapiens) [side 2]
Mass and charge balanced. Transport between compartments.
Compounds:
- Gal-Gal-Gal-Gal-Gal-Glc-Cer (homo sapiens) (MNXM8628; biggM:galgalgalthcrm_hs)

The same reaction in each source database:
- BiGG EX_galgalgalthcrm_hs_e (Gal-Gal-Gal-Gal-Gal-Glc-Cer (homo sapiens) exchange): Gal-Gal-Gal-Gal-Gal-Glc-Cer (homo sapiens) [model boundary] = Gal-Gal-Gal-Gal-Gal-Glc-Cer (homo sapiens) [extracellular]
- BiGG GALGALGALTHCRMte (Transport of Gal-Gal-Gal-Gal-Gal-Glc-Cer): Gal-Gal-Gal-Gal-Gal-Glc-Cer (homo sapiens) [extracellular] = Gal-Gal-Gal-Gal-Gal-Glc-Cer (homo sapiens) [cytosol]
- BiGG GALGALGALTHCRMtg (Galgalgalthcrm hs intracellular transport): Gal-Gal-Gal-Gal-Gal-Glc-Cer (homo sapiens) [Golgi] = Gal-Gal-Gal-Gal-Gal-Glc-Cer (homo sapiens) [cytosol]
